Organism: Homo sapiens

Regulation collected from pathway and interaction resources:
- [this gene product] ([this gene product]) activates [this gene product] [DOMINO, HINT, HPRD, IntAct, Lit-BM-17, SIGNOR; PMID 12805554, 20102225, 38382670, 23661758]
- STAT6 (Signal transducer and activator of transcription 6) activates [this gene product] [SPIKE; PMID 17312100]
- Signalling regulators without a cited paper, each activates [this gene product]: PTH [Wang]
- NR3C1 (Glucocorticoid receptor) induces transcription of [this gene product] [ExTRI, NTNU.Curated, SIGNOR; PMID 19805059, 23425966]
- AR (Androgen receptor) regulates transcription of [this gene product] [HTRIdb; PMID 20610535]
- EPAS1 (Endothelial PAS domain-containing protein 1) regulates transcription of [this gene product] [PAZAR; PMID 20061373]
- FOXP3 (Forkhead box protein P3) regulates transcription of [this gene product] [HTRIdb; PMID 20554955]
- GATA1 (Erythroid transcription factor) induces transcription of [this gene product] [ExTRI, NTNU.Curated; PMID 12023274]
- MYC (Myc proto-oncogene protein) induces transcription of [this gene product] [ARACNe-GTEx, DoRothEA-A, HTRI, HTRIdb, RegNetwork, TRED, DoRothEA confidence A; PMID 12747840]
- hsa-miR-183 targets the mRNA of [this gene product] [miRTarBase; PMID 24423866]
- Binding partners, no direction known: AMOTL2 [HuRI, IntAct; PMID 21516116, 32296183]; CREB3 [HPRD, SPIKE; PMID 12805554, 16189514]; DDIT3 [IntAct, SPIKE; PMID 20102225, 23661758, 16189514]; DDIT3 [IntAct, SPIKE; PMID 20102225, 23661758, 16189514]; DR1 [HPRD, SPIKE; PMID 8836190, 16189514]

Intercellular roles and location: intracellular
SIGNOR pathways: Circadian clock

Target: NFIL3
Identifier: Q16649
Protein name: Nuclear factor interleukin-3-regulated protein